BCAS1 (breast carcinoma amplified sequence 1)
Signalling relations curated in SPIKE. Organism: Homo sapiens.

- Interacts with: DYNLL1 (Y2H) [PMID 17145710, 17353931]; RUVBL2 (Y2H) [PMID 17145710, 17353931]; DLC1 (IP) [PMID 17353931]